Regulon: preQ1-II regulon
Species: Streptococcus pyogenes M1 GAS
Database: RegPrecise 3
Biological process: Queuosine biosynthesis
Effector: Pre-queuosine
Regulator family: RF01054
Regulog: preQ1-II - Streptococcaceae
Regulator type: RNA regulatory element
Size: 1 genes in 1 operons
Method: comparative genomics reconstruction; positions are relative to the first gene's start codon

Regulated operons:
Operon queT
  Element: ATGGTACAATGTAAC... at -112 (score 89)
  queT (SPy0749): Substrate-specific component QueT (COG4708) of predicted queuosine-regulated ECF transporter
